L-asparagine degradation I

Organism: Arabidopsis thaliana
Source: AraCyc PMN 17

Reaction steps:
1. L-asparagine + H2O => L-aspartate + ammonium (EC 3.5.1.38, 3.5.1.1; ASPARAGHYD-RXN)
   enzyme: glutamin-(asparagin-)ase, encoded by AT4G00590
   enzyme: asparaginase, encoded by AT3G16150, AT5G08100
   enzyme: glutaminase, encoded by PDX2 (AT5G60540); evidence: PMID 17468224. Note: The protein encoded by the Arabidopsis thaliana gene PDX2 was shown to have glutaminase activity [PMID 17468224]. Mutants defective in this gene are arrested at the globular stage of embryo development.

Genes (5): AT4G00590, ASPGB1, ASPGA1, PDX2, NIT4

Identifier: ASPARAGINE-DEG1-PWY
Pathway class: L-asparagine Degradation
Part of: L-asparagine degradation III (mammalian)
References: PMID 15735339, 8012291, 8590375, 15951039

Summary:
Supporting evidence for this pathway in Arabidopsis thaliana col: This pathway is on the list of Common Viridiplantae Pathways (CVP) generated for the COMET project, which includes pathways that are thought to be present in all or most Viridiplantae species including algae. All UPP pathways are automatically imported into databases regardless of Pathologic predictions. Summary from MetaCyc: General Background L-Asparagine is hydrolyzed to L-aspartate and ammonia by the enzyme asparaginase. The enzyme has been characterized from diverse sources, including bacteria, archaea [PMID 15735339], fungi [PMID 8026756, 7772845, 2080924], ciliates [PMID 8012291] and plants. It has also been characterized from the liver and serum of guinea pigs [PMID 8590375]. The enzyme has anti-tumor activity and purified L-asparaginase from Escherichia coli and Erwinia chrysanthemi have been used clinically to treat lymphoblastic leukemia and lymphosarcoma (in [PMID 15951039]). The enzyme from some species contains glutaminase activity, believed to cause clinical side-effects. Enzyme preparations from species with decreased glutaminase activity, such as Pectobacterium carotovorum (previously known as Erwinia carotovora) have been characterized as potential therapeutics [PMID 15951039]. Asparagine Degradation in Plants Asparagine is the first amino acid discovered in plants, where it is the major nitrogen transport and storage compound. Asparagine is metabolized in plants in two routes, either via asparaginase (this pathway|) or via asparagine aminotransferase (see L-asparagine degradation II). Studies in pea suggested that the predominant route differs in different tissues. The asparaginase pathway predominates in seeds, whereas the aminotransferase pathway predominates in leaves. In the asparaginase pathway, as depicted here, asparagine is deaminated to release aspartate and ammonia. The liberated ammonia is reassimilated and utilized for synthesis of all nitrogen containing compounds of the cell and in particular the amino acids. There is no evidence that aspartate is metabolized further in plants.
